Left side:
- GTP [GTP(4−)]: CHEBI:37565; formula C10H12N5O14P3, charge -4; SMILES Nc1nc2c(ncn2[C@@H]2O[C@H](COP(=O)([O-])OP(=O)([O-])OP(=O)([O-])[O-])[C@@H](O)[C@H]2O)c(=O)[nH]1
- AMP [adenosine 5'-monophosphate(2−)]: CHEBI:456215; formula C10H12N5O7P, charge -2; SMILES Nc1ncnc2c1ncn2[C@@H]1O[C@H](COP(=O)([O-])[O-])[C@@H](O)[C@H]1O
Right side:
- GDP [GDP(3−)]: CHEBI:58189; formula C10H12N5O11P2, charge -3; SMILES Nc1nc2c(ncn2[C@@H]2O[C@H](COP(=O)([O-])OP(=O)([O-])[O-])[C@@H](O)[C@H]2O)c(=O)[nH]1
- ADP [ADP(3−)]: CHEBI:456216; formula C10H12N5O10P2, charge -3; SMILES Nc1ncnc2c1ncn2[C@@H]1O[C@H](COP(=O)([O-])OP(=O)([O-])[O-])[C@@H](O)[C@H]1O
Reaction SMILES (left to right): NC1=NC2=C(N=CN2[C@@H]2O[C@H](COP(=O)([O-])OP(=O)([O-])OP(=O)([O-])[O-])[C@@H](O)[C@H]2O)C(=O)N1.NC1=NC=NC2=C1N=CN2[C@@H]1O[C@H](COP(=O)([O-])[O-])[C@@H](O)[C@H]1O>>NC1=NC2=C(N=CN2[C@@H]2O[C@H](COP(=O)([O-])OP(=O)([O-])[O-])[C@@H](O)[C@H]2O)C(=O)N1.NC1=NC=NC2=C1N=CN2[C@@H]1O[C@H](COP(=O)([O-])OP(=O)([O-])[O-])[C@@H](O)[C@H]1O
Status: approved, chemically balanced.

Enzymes curated in Swiss-Prot (13 proteins, 6 organisms):
- Homo sapiens (Human): AK4, Adenylate kinase 4, mitochondrial (P27144; experimental; PMID:19766732); AK9, Adenylate kinase 9 (Q5TCS8; experimental; PMID:23416111); AK3, GTP:AMP phosphotransferase AK3, mitochondrial (Q9UIJ7; experimental; PMID:11485571, PMID:32822537)
- Plasmodium falciparum (isolate 3D7): GAK, GTP:AMP phosphotransferase (Q8I1T1; experimental; PMID:15478799)
- Bos taurus (Bovine): AK3, GTP:AMP phosphotransferase AK3, mitochondrial (P08760; by similarity); AK4, Adenylate kinase 4, mitochondrial (Q0VCP1; by similarity)
- Mus musculus (Mouse): Ak9, Adenylate kinase 9 (G3UYQ4; by similarity); Ak3, GTP:AMP phosphotransferase AK3, mitochondrial (Q9WTP7; by similarity); Ak4, Adenylate kinase 4, mitochondrial (Q9WUR9; by similarity)
- Pongo abelii (Sumatran orangutan) (Pongo pygmaeus abelii): AK4, Adenylate kinase 4, mitochondrial (Q5R421; by similarity); AK3, GTP:AMP phosphotransferase AK3, mitochondrial (Q5RDZ0; by similarity)
- Rattus norvegicus (Rat): Ak3, GTP:AMP phosphotransferase AK3, mitochondrial (P29411; by similarity); Ak4, Adenylate kinase 4, mitochondrial (Q9WUS0; by similarity)

Literature: PMID:8650159, PMID:23416111, PMID:19766732

These participants make up RHEA:29863: GTP + AMP = GDP + ADP
Gene Ontology function: GO:0046899 nucleoside triphosphate adenylate kinase activity
Cross-references: Reactome R-HSA-1008248.4; EcoCyc RXN-14074; MetaCyc RXN-14074
Specific form of: a ribonucleoside 5'-triphosphate + AMP = a ribonucleoside 5'-diphosphate + ADP (RHEA:13749); a ribonucleoside 5'-phosphate + GTP = a ribonucleoside 5'-diphosphate + GDP (RHEA:79887)
